Reactions of EC class 1.1.98 outside named pathways (BKMS-react)

1. [Sulfatase]-L-serine + S-Adenosyl-L-methionine <=> [Sulfatase]-3-oxo-L-alanine + 5'-Deoxyadenosine + L-Methionine
   enzyme: Ser-type anaerobic sulfatase-maturating enzyme (EC 1.1.98.7)
   note: natural substrates, protein
   ids: MetaCyc RXN-20179; BRENDA BR52091,BS456400
2. D-glucose 6-phosphate + oxidized coenzyme F420 = 6-phospho-D-glucono-1,5-lactone + reduced coenzyme F420
   enzyme: glucose-6-phosphate dehydrogenase (coenzyme-F420) (EC 1.1.98.2)
   note: natural substrates
   ids: BRENDA BR49159
3. R-CHOH-R' + oxidized coenzyme F420 = R-CO-R' + reduced coenzyme F420
   enzyme: secondary-alcohol dehydrogenase (coenzyme-F420) (EC 1.1.98.5)
   note: natural substrates, generic, protein
   ids: MetaCyc RXN-15037; BRENDA BR50821
4. Ribonucleoside triphosphate + Formate <=> Deoxynucleoside triphosphate + CO2 + H2O
   enzyme: ribonucleoside-triphosphate reductase (formate) (EC 1.1.98.6)
   note: natural substrates, nucleotide
   ids: MetaCyc RIBONUCLEOSIDE-TRIP-REDUCT-RXN; BRENDA BR51922
5. beta-D-glucose 6-phosphate + oxidized factor 420 = 6-phospho D-glucono-1,5-lactone + reduced factor 420
   enzyme: glucose-6-phosphate dehydrogenase (coenzyme-F420) (EC 1.1.98.2)
   note: natural substrates, generic, protein
   ids: MetaCyc RXN-11283
6. electron-transfer quinol + oxidized factor 420 = electron-transfer quinone + reduced factor 420
   enzyme: F420H2:quinone oxidoreductase (EC 1.1.98.4)
   note: natural substrates, generic, protein
   ids: MetaCyc RXN-14920
7. (+)-trans-carveol + mycofactocinone = (+)-carvone + mycofactocinol
   enzyme:  (EC 1.1.98)
   note: This reaction is different from EC 1.1.1.275, as it is caytalyzed by a |FRAME: CPLX-7608|, and does not require the presence of NAD+ |CITS: [10224006]|.; natural substrates
   ids: MetaCyc RXN-9947
8. trans,octacis-decaprenylphospho-beta-D-ribofuranose + O2 + FAD = trans,octacis-decaprenylphospho-beta-D-erythro-pentofuranosid-2-ulose + H2O2 + FADH2
   enzyme: decaprenylphospho-beta-D-ribofuranose 2-dehydrogenase (EC 1.1.98.3)
   note: natural substrates
   ids: BRENDA BS438475
9. S-adenosyl-L-methionine + [periplasmic sulfatase AtsA]-L-serine = [periplasmic sulfatase AtsA]-3-oxo-L-alanine + 5'-deoxyadenosine + L-methionine
   enzyme: Ser-type anaerobic sulfatase-maturating enzyme (EC 1.1.98.7)
   note: natural substrates
   ids: BRENDA BS454638
10. S-adenosyl-L-methionine + a [Klebsiella pneumoniae sulfatase]-L-serine = [Klebsiella pneumoniae sulfatase]-3-oxo-L-alanine + 5'-deoxyadenosine + L-methionine
   enzyme: Ser-type anaerobic sulfatase-maturating enzyme (EC 1.1.98.7)
   note: natural substrates, generic
   ids: BRENDA BS454500
11. menaquinone + reduced coenzyme F420 = menaquinol + oxidized coenzyme F420
   enzyme: F420H2:quinone oxidoreductase (EC 1.1.98.4)
   note: natural substrates, generic
   ids: BRENDA BS422006